Phenylalanine, tyrosine and tryptophan biosynthesis in an organism that the file does not name
Subsystem of Published model iMP429_fixed, a genome-scale metabolic model of an organism that the file does not name. It holds 1 reaction and 1 gene.
The model file names no subsystems; reactions are grouped by the subsystem or pathway that their identifiers have in BiGG, VMH, KEGG or MetaCyc, so a group may be only a fragment of its pathway.

1. phosphoribosylanthranilate isomerase (PRAI), EC 5.3.1.24
   N-(5-Phospho-D-ribosyl)anthranilate ⇌ 1-(2-Carboxyphenylamino)-1-deoxy-D-ribulose 5-phosphate  (cytosol)
   Genes: stu1589